Relations of Homo sapiens CNTLN in Comparative Toxicogenomics Database, through Pathway Commons
Gene-to-gene relations here were derived automatically, often by joining two papers through a shared chemical. They need not mean that one gene acts on the other.

CNTLN has its expression controlled by NOG [PMID 27188386].
CNTLN is affected by (-)-demecolcine [PMID 23649840]; (-)-epigallocatechin 3-gallate [PMID 22079256]; 2,3,7,8-tetrachlorodibenzodioxine [PMID 22574217]; 4,4'-sulfonyldiphenol [PMID 31601247]; Resveratrol [PMID 23557933]; Vincristine [PMID 23649840]; aflatoxin M1 [PMID 30928695]; aristolochic acid A [PMID 33212167]; benzo[a]pyrene [PMID 22316170, 27901495]; benzo[e]pyrene [PMID 30157460]; bisphenol A [PMID 22574217, 25181051]; butanal [PMID 26079696]; cisplatin [PMID 27392435]; dorsomorphin [PMID 27188386]; doxorubicin [PMID 29803840]; leflunomide [PMID 28988120]; methapyrilene [PMID 30157460]; methylmercury chloride [PMID 28001369]; paracetamol [PMID 29067470]; pentanal [PMID 26079696]; perfluorooctanoic acid [PMID 36326898]; phenylmercury acetate [PMID 26272509, 27188386]; polychlorobiphenyl [PMID 21334430]; potassium chromate [PMID 22079256]; rifampicin [PMID 24552687].
CNTLN is affected by silicon dioxide [PMID 34973136]; sunitinib [PMID 31533062]; titanium dioxide [PMID 34973136]; trichostatin A [PMID 24935251, 26272509, 27188386]; valproic acid [PMID 25979313, 26272509, 27188386, 28001369].